De novo pyrimidine and purine synthesis pathways
Cancer Cells Tune the Signaling Pathways to Empower de Novo Synthesis of Nucleotides. Elodie Villa, et al. Cancers (Basel). 2019 May;11(5):688. PMC6562601, F1

The de novo pyrimidine and purine synthesis pathways. (A) Schematic of the de novo pyrimidine synthesis pathway. Pyrimidine synthesis enzymes: CAD: Carbamoyl-Phosphate Synthetase 2, Aspartate Transcarbamylase, And Dihydroorotase; DHODH: Dihydroorotate Dehydrogenase; UMPS: Uridine Monophosphate Synthetase. (B) Schematic of the de novo and purine salvage pathways. Purine synthesis enzymes: PPAT: phosphoribosyl pyrophosphate amidotransferase; GART: Glycinamide Ribonucleotide Transformylase; PFAS: Phosphoribosylformylglycinamidine Synthase; PAICS: Phosphoribosylaminoimidazole Carboxylase And Phosphoribosylamino-imidazolesuccinocarboxamide Synthase; ADSL: Adenylosuccinate Lyase; ATIC: 5-Aminoimidazole-4-Carboxamide Ribonucleotide Formyltransferase; IMPDH: Inosine Monophosphate Dehydrogenase; GMPS: Guanine Monophosphate Synthase; ADSS: Adenylosuccinate Synthase; HPRT: hypoxanthine phosphoribosyltransferase; APRT: adenine phosphoribosyltransferase.

Automatic matches of the figure's words to Homo sapiens gene names (unchecked): PPAT, GART, PFAS, CAD, PAICS, ADSL, ATIC, DHODH, GMPS, UMPS
